unm_t32234 (ZFIN:ZDB-GENE-121114-4)
Organism: Danio rerio
Type: Gene Ontology causal activity model

Annotated activities:
- ZDB-GENE-121114-4 acts causally upstream of or within lens morphogenesis in camera-type eye [mutant phenotype: PMID 21079775]